A glycan

## Properties
Mass: 3683.4
Composition: (Gal)4 (GlcNAc)6 (LFuc)1 (Man)3 (Neu5Ac)4

Name of this glycan: (Gal)4 (GlcNAc)6 (LFuc)1 (Man)3 (Neu5Ac)4
KEGG glycan G06357

## Cross-references
CCSD
GlyTouCan: G98894JN
JCGGDB: JCGG-STR012403
